Pathway figure: A model proposing controls of the shikimate pathway.PhyB exerts control over the pathway by changing its active and non-active, Pfr and Pr, conformations according to the light quality (R:FR)
Paper: A red and far-red light receptor mutation confers resistance to the herbicide glyphosate. Altanbadralt Sharkhuu, et al. Plant J. 2014 Jun;78(6):916-926. PMC4260087, F6

Caption: A model proposing controls of the shikimate pathway.PhyB exerts control over the pathway by changing its active and non-active, Pfr and Pr, conformations according to the light quality (R:FR). The R:FR increases gradually from the onset of light till midday and decreases towards evening. Expression of DAHPS1 and SK1 is repressed by the circadian component CCA1 during the day, while phyB (Pfr) promotes the accumulation of DHQS and EPSPS1 in response to high R:FR through the interaction with PIF4 and PIF5. During the evening, EC elements have a role in stabilizing PIF4 and PIF5. Arrows and blunt end lines indicate stimulatory and inhibitory effects respectively, and dashed arrows indicate transcriptional activation. The proposed feed-back regulation of the circadian clock and EC-dependent regulation are shown as embossed arrows.
